compound 24 [PMID: 32959656]
Type: synthetic organic

Targets:
-  (pEC50 8.0; plasmodium falciparum dd2; SYBR Green I assay; PMID 32959656)
-  (pEC50 6.3; plasmodium falciparum 3d7; PMID 32959656)
-  (pEC50 7.8; plasmodium falciparum 3d7; SYBR Green I assay; PMID 32959656)
-  (pEC50 6.4; plasmodium falciparum 3d7; PMID 32959656)